AMHR2 (anti-Mullerian hormone receptor, type II)
Signalling relations curated in SPIKE. Organism: Homo sapiens.

Member of: AMHR2/BMPR2 (family)